MNXR197658: RXN0-1131.c

Reaction: NADH (MNXM10) + (R)-lipoate (MNXM1371179) + H(+) (MNXM1) = (R)-dihydrolipoate (MNXM1370825) + NAD(+) (MNXM8)
Mass and charge balanced.
Compounds:
- NADH (MNXM10; chebi:57945), C21H27N7O14P2, charge -2, SMILES NC(=O)C1=CN([C@@H]2O[C@H](COP(=O)([O-])OP(=O)([O-])OC[C@H]3O[C@@H](N4C=NC5=C4N=CN=C5N)[C@H](O)[C@@H]3O)[C@@H](O)[C@H]2O)C=CC1
- (R)-lipoate (MNXM1371179; chebi:83088), C8H13O2S2, charge -1, SMILES O=C([O-])CCCC[C@@H]1CCSS1
- H(+) (MNXM1; mnx:PROTON), H, charge 1, SMILES [H+]
- (R)-dihydrolipoate (MNXM1370825; chebi:83093), C8H15O2S2, charge -1, SMILES O=C([O-])CCCC[C@@H](S)CCS
- NAD(+) (MNXM8; chebi:57540), C21H26N7O14P2, charge -1, SMILES NC(=O)C1=CC=C[N+]([C@@H]2O[C@H](COP(=O)([O-])OP(=O)([O-])OC[C@H]3O[C@@H](N4C=NC5=C4N=CN=C5N)[C@H](O)[C@@H]3O)[C@@H](O)[C@H]2O)=C1
EC numbers: 1.8.1; 1.8.1.-; 1.8.1.4 (dihydrolipoyl dehydrogenase)

The same reaction in each source database:
- MetaCyc RXN-18330: dihydrolipoate + NAD+ <=> (R)-lipoate + NADH + H+
- SABIO-RK 15097: NADH + H+ + (R)-Lipoic acid = NAD+ + (R)-Dihydrolipoic acid
- ModelSEED rxn28546 (RXN0-1131.c): NAD + Dihydrolipoate = NADH + H+ + (R)-Lipoic acid
- ModelSEED rxn28547 (RXN0-1131.d): NAD + Dihydrolipoate = NADH + H+ + (R)-Lipoic acid
- ModelSEED rxn28548 (RXN0-1131.m): NAD + Dihydrolipoate = NADH + H+ + (R)-Lipoic acid
